Organisms with evidence: Paracoccus denitrificans, Homo sapiens, Pseudomonas fluorescens, Escherichia coli str. K-12 substr. MG1655, Antirrhinum majus
Source: MetaCyc
The source copy stores no step order; order and directions below are inferred from shared metabolites.

Reaction steps:
1. 2-phenylethylamine + H2O + an oxidized unknown electron carrier => phenylacetaldehyde + ammonium + a reduced unknown electron carrier (EC 1.4.98.-)
   enzyme: 2-phnylethylamine dehydrogenase, encoded by peaC (B1N7H0) + peaD (B1N7G9) + peaA (B1N7H2)
   enzyme: phenylethylamine dehydrogenase [Paracoccus denitrificans], encoded by qhnDH-c (Q8VUS8) + qhnDH-b (Q8VUS7) + qhnDH-a (Q8VUT0); cofactors: cysteine tryptophylquinone, heme c
2. phenylacetaldehyde + H2O + NAD+ <=> phenylacetate + NADH + 2 H+ (EC 1.2.1.39)
   enzyme: phenylacetaldehyde dehydrogenase [Homo sapiens], encoded by ALDH2 (P05091)
   enzyme: phenylacetaldehyde dehydrogenase [Pseudomonas fluorescens], encoded by styD (O06837)
   enzyme: phenylacetaldehyde dehydrogenase, encoded by peaE (B1N7H3)
   enzyme: phenylacetaldehyde dehydrogenase [Escherichia coli], encoded by feaB (b1385); inhibited by phenylacetaldehyde; located in cytosol
   enzyme: phenylacetaldehyde dehydrogenase [Homo sapiens], encoded by ALDH3A2 (P51648); located in peroxisomal membrane, endoplasmic reticulum
   enzyme: phenylacetaldehyde dehydrogenase [Antirrhinum majus], encoded by BALDH

Genes (12): peaC, peaD, peaA, qhnDH-c, qhnDH-b, qhnDH-a, ALDH2, styD, feaB, ALDH3A2, peaE, BALDH

Pathway name: phenylethylamine degradation II

Identifier: PWY-6534
Pathway class: Phenylethylamine Degradation
Expected taxonomic range: Bacteria
Key reactions: phenylethylamine dehydrogenase
